Organism: Rhodococcus erythropolis (strain PR4 / NBRC 100887)

Sub-pathway: 1,4-dihydroxy-2-naphthoate from chorismate
Step 2 of 7: 2-succinyl-5-enolpyruvyl-6-hydroxy-3-cyclohexene-1-carboxylate synthase, gene menD (RER_17040), UniProt C0ZV17, EC 2.2.1.9
  isochorismate + 2-oxoglutarate + H(+) = 5-enolpyruvoyl-6-hydroxy-2-succinyl-cyclohex-3-ene-1-carboxylate + CO2 [RHEA:25593]
  Cofactors: Mg(2+), Mn(2+), thiamine diphosphate
  Evidence for the pathway: by sequence model

Pathway: 1,4-dihydroxy-2-naphthoate biosynthesis (quinol/quinone metabolism) in Rhodococcus erythropolis (strain PR4 / NBRC 100887).
